Organism: Homo sapiens

Regulation collected from pathway and interaction resources:
- AR (Androgen receptor) regulates transcription of [this gene product] [HTRIdb; PMID 20610535]

Intercellular roles and location: plasma membrane, transmembrane

Target: TMEM170B
Identifier: Q5T4T1
Protein name: Transmembrane protein 170B